Regulated entity: NMDA
Type: protein family
Organism: Homo sapiens
Identifier: SIGNOR-PF56
Members: GRIN2D, GRIN3B, GRIN1, GRIN2A, GRIN2B, GRIN2C, GRIN3A

Curated causal relations that act on it:
glutamic acid (small molecule) up-regulates the activity of NMDA (protein family) by chemical activation.
  Evidence (PMID 24564659; Homo sapiens): Excitatory synaptic transmission in the mammalian brain is mediated primarily by the amino acid glutamate, activating two different groups of glutamate receptors: ionotropic and metabotropic.

DLG3 (MAGUK scaffold protein DLG3) up-regulates the activity of NMDA (protein family) by relocalization.
  Evidence (PMID 32904533; central nervous system): DLG3 plays a critical role in clustering of NMDA receptors at excitatory synapses.

SHANK3 (SH3 and multiple ankyrin repeat domains protein 3) up-regulates the quantity of NMDA (protein family) by relocalization.
  Evidence (PMID 28179641; Homo sapiens, neuron): SHANK proteins are 'master' scaffolding proteins that tether and organize intermediate scaffolding proteins. They are located at excitatory synapses, where they are crucial for proper synaptic development and function. SAPAP proteins subsequently bind to the PDZ domain of members of the SHANK protein family. SHANK proteins then bind to the actin cytoskeleton and to Homer protein, which in turn interacts with mGluRs. Through these extended links, PSD95, SAPAP, SHANK and Homer proteins form a quaternary complex that brings together mGluR and NMDAR complexes in the PSD (FIG. 3).

PPP1CA (Serine/threonine-protein phosphatase PP1-alpha catalytic subunit) down-regulates the activity of NMDA (protein family) by dephosphorylation.
  Evidence (PMID 14751588; Homo sapiens, brain): DARPP-32/PP1 cascade modulates the physiological properties of NMDA and AMPA receptors, and activation of the DARPP-32/PP1 signaling leads to parallel increase in the phosphorylation of NMDA receptor subunits and intracellular Ca2+ levels